Glycerol-3-Phosphate Biosynthesis, Lipid Biosynthesis in Methanothermobacter thermautotrophicus str. Delta H
Subsystem of Casini2022 - genome scale metabolic model (iMTD22IC) of Methanothermobacter thermautotrophicus Delta H (BioModels MODEL2211290001), a genome-scale metabolic model of Methanothermobacter thermautotrophicus str. Delta H. It holds 1 reaction and 1 gene.

reaction | equation | compartment | EC | gene rule | PMID
G3PD2: GpsA: Glycerol-3-phosphate dehydrogenase (NADP) | Glycerone phosphate, Dihydroxyacetone phosphate + Intracellular proton, H+_c + NADPH <-> sn-glycerol 3-phosphate, L-glycerol 3-phosphate, D-glycerol 1-phosphate, L-G3P + NADP+, coenzyme II | cytosol | 1.1.1.94 | ISG35_01695 | -